Pathway figure: Working model proposing how TFAP2C and TEAD4 promote formation of the apical domain, which in turn, negatively regulate LATS1/2 activity in the outside polar cells
Paper: A tale of two cell-fates: role of the Hippo signaling pathway and transcription factors in early lineage formation in mouse preimplantation embryos. Challis Karasek, et al. Mol Hum Reprod. 2020 Sep;26(9):653-664. PMC7473788, F4
Automatic matches of the figure's words to Homo sapiens gene names (unchecked): RHOA, PARD6B, LATS1, LATS2, TEAD4, TFAP2C, ROCK1, ROCK2
Automatic matches of the figure's words to Mus musculus gene names (unchecked): Rhoa, Pard6b, Par3, Lats1, Lats2, Tead4, Tfap2c, Rock1, Rock2

Caption: Working model proposing how TFAP2C and TEAD4 promote formation of the apical domain, which in turn, negatively regulate LATS1/2 activity in the outside polar cells. Between the eight-cell to morula transition TFAP2C positively regulates the expression of Pard6b and Rock1/2 genes. TEAD4 positively regulates the expression of key actin regulators such as ARP2/3 to promote actin polymerization. Par-6 family cell polarity regulator beta (PARD6B) contributes to formation of the apical domain by forming a complex with PAR3 and PKCζ. The TEAD4-ARP2/3 axis promotes localization of apical domain proteins to the outside membrane. Rho and Rho-associated coiled-coil kinases 1 and 2 (ROCK1/2) reinforces the apical localization of cell polarity proteins and represses LATS1/2 activity. Depletion of TFAP2C, TEAD4, PARD6B or ARP2/3 or inhibition of ROCK1/2 activity disrupts apical cell polarity and triggers the activation of LATS1/2 in the outside cells.
